Pathway figure: Regulation of cell death by glucose metabolism
Paper: Cancer metabolism: current perspectives and future directions. C Muñoz-Pinedo, et al. Cell Death Dis. 2012 Jan;3(1):e248. PMC3270265, Figure 5
Text mining of the figure suggests these Homo sapiens genes: MTOR, BAD, FADD

Caption: Regulation of cell death by glucose metabolism. Nutrient availability regulates cell death induced by death receptors and by stimuli that kill through the mitochondrial pathway by regulating the antiapoptotic Bcl-2 family member Mcl-1, pro-apoptotic BH3-only proteins (Puma, Bim, Noxa and Bad) and c-FLIP. Glucose deprivation induces necrosis (not shown), caspase-8 mediated –but death receptor independent- apoptosis or mitochondrial apoptosis mediated by Noxa, Puma, Bad or Bim
